PDE4C (Homo sapiens): relations recorded in Comparative Toxicogenomics Database
Pathway Commons computed the links between genes from records about chemicals. Many just mean that two genes share a chemical or a treatment in the cited papers.

PDE4C has its expression controlled by ESR2 [PMID 20404318]; TGFB1 [PMID 30165855].
PDE4C is affected by 17beta-estradiol [PMID 15849065, 20404318, 30165855]; 2,3,7,8-tetrachlorodibenzodioxine [PMID 27913140, 30096437]; 4,4'-sulfonyldiphenol [PMID 27685785]; Arsenic [PMID 18414638]; CGP 52608 [PMID 28238834]; N(alpha)-methyl-L-tryptophan [PMID 31054353]; aflatoxin B1 [PMID 20106945, 21632981, 21641981, 27153756]; arsenite(3-) [PMID 23974009]; benzo[a]pyrene [PMID 20106945, 21632981, 21871943, 27901495, 34015484]; benzo[e]pyrene [PMID 30157460]; bisphenol A [PMID 15223131, 25181051, 30816183, 31715268, 32528016]; butan-1-ol [PMID 29432896]; chloropicrin [PMID 26352163, 28476498]; cisplatin [PMID 21791302, 27392435]; copper(II) sulfate [PMID 19549813]; dioxygen [PMID 26516004]; formaldehyde [PMID 23649840, 28937961]; methapyrilene [PMID 30157460]; methotrexate [PMID 24449571]; naphthoquinone [PMID 23811387]; panobinostat [PMID 21791302]; paracetamol [PMID 22230336, 26690555]; picoxystrobin [PMID 33512557]; pyrimidifen [PMID 33512557]; quercetin [PMID 21632981].
PDE4C is affected by roflumilast [PMID 15901792]; silicon dioxide [PMID 23806026]; sodium arsenite [PMID 28589171]; triclosan [PMID 30510588]; valproic acid [PMID 23527032, 29154799]; vorinostat [PMID 27188386].
PDE4C is in a complex with RORA.